ponciretin biosynthesis

Source: MetaCyc pathway diagram

Identifier: PWY-5118

Processes:
1. SAM + (2S)-naringenin => 2 H+ + SAH + ponciretin
   catalysed by: flavanone 4'-O-methyltransferase
